Ortholog: two-component system, LytTR family, high-concentration pyruvate sensor kinase
KEGG ortholog K27884
Symbol: pyrS
EC: 2.7.13.3

## Pathways
Two-component system (map02020)

## Functional classification
KEGG Orthology (KO) > Brite Hierarchies > Protein families: metabolism > Protein kinases
KEGG Orthology (KO) > Brite Hierarchies > Protein families: signaling and cellular processes > Two-component system
Enzymes > 2. Transferases > 2.7  Transferring phosphorus-containing groups > 2.7.13  Protein-histidine kinases > 2.7.13.3  histidine kinase
Protein kinases > Histidine kinases > LytTR family [OT]
Two-component system > LytTR family > PyrS-PyrR (pyruvate reutilization)

## Genes in model organisms
Escherichia coli K-12 MG1655: pyrS

## Cross-references
COG: COG3275
GO: 0000155

## References
Miyake Y et al. Regulatory roles of pyruvate-sensing two-component system PyrSR (YpdAB) in Escherichia coli K-12. FEMS Microbiol Lett 366:5281236 (2019) doi:10.1093/femsle/fnz009
Behr S et al. Identification of a novel nutrient-sensing histidine kinase/response regulator network in Escherichia coli. J Bacteriol 196:2023-9 (2014) doi:10.1128/JB.01554-14
Fried L et al. Identification of a target gene and activating stimulus for the YpdA/YpdB histidine kinase/response regulator system in Escherichia coli. J Bacteriol 195:807-15 (2013) doi:10.1128/JB.02051-12
